Pentose phosphate pathway in Escherichia fergusonii (strain ATCC 35469 / DSM 13698 / CCUG 18766 / IAM 14443 / JCM 21226 / LMG 7866 / NBRC 102419 / NCTC 12128 / CDC 0568-73)

Class: Carbohydrate degradation

Sub-pathway: D-ribose 5-phosphate from D-ribulose 5-phosphate (non-oxidative stage)
Step 1 of 1: Ribose-5-phosphate isomerase A, gene rpiA (EFER_2851), UniProt B7LPC8, EC 5.3.1.6
  aldehydo-D-ribose 5-phosphate = D-ribulose 5-phosphate [RHEA:14657]
  Evidence for the pathway: by sequence model

Sub-pathway: D-ribulose 5-phosphate from D-glucose 6-phosphate (oxidative stage)
Step 2 of 3: 6-phosphogluconolactonase, gene pgl (EFER_2342), UniProt B7LJZ2, EC 3.1.1.31
  6-phospho-D-glucono-1,5-lactone + H2O = 6-phospho-D-gluconate + H(+) [RHEA:12556]
  Evidence for the pathway: by sequence model
